RHEA:24480: beta-primeverosidase

Enzyme classification: EC 3.2.1.149, beta-primeverosidase
Equation: a 6-O-(beta-D-xylopyranosyl)-beta-D-glucopyranoside + H2O = a 6-O-(beta-D-xylopyranosyl)-beta-D-glucopyranose + an alcohol
Left side:
- a 6-O-(beta-D-xylopyranosyl)-beta-D-glucopyranoside [6-O-(β-D-xylopyranosyl)-β-D-glucopyranoside]: CHEBI:2220; formula C11H19O10R, charge 0; SMILES *O[C@@H]1O[C@H](CO[C@@H]2OC[C@@H](O)[C@H](O)[C@H]2O)[C@@H](O)[C@H](O)[C@H]1O
- H2O [water]: CHEBI:15377; formula H2O, charge 0; SMILES O
Right side:
- a 6-O-(beta-D-xylopyranosyl)-beta-D-glucopyranose [β-D-Xylp-(1→6)-β-D-Glcp]: CHEBI:16405; formula C11H20O10, charge 0; SMILES O[C@@H]1[C@@H](O)[C@H](O)O[C@H](CO[C@@H]2OC[C@@H](O)[C@H](O)[C@H]2O)[C@H]1O
- an alcohol [alcohol]: CHEBI:30879; formula HOR, charge 0; SMILES *O
Reaction SMILES (left to right): *O[C@@H]1O[C@H](CO[C@@H]2OC[C@@H](O)[C@H](O)[C@H]2O)[C@@H](O)[C@H](O)[C@H]1O.[H]O[H]>>O[C@@H]1[C@@H](O)[C@H](O)O[C@H](CO[C@@H]2OC[C@@H](O)[C@H](O)[C@H]2O)[C@H]1O.*O
Status: approved, chemically balanced.
Gene Ontology function: GO:0050535 beta-primeverosidase activity
Cross-references: MetaCyc 3.2.1.149-RXN; KEGG R05788
Comment: Published in: Ogawa, K., Ijima, Y., Guo, W., Watanabe, N., Usui, T., Dong, S., Tong, Q. and Sakata, K. Purification of a beta-primeverosidase concerned with alcoholic aroma formation in tea leaves (cv. Shuxian) to be processed to oolong tea. J. Agric. Food Chem. 45 (1997) 877–882. Ijima, Y., Ogawa, K., Watanabe, N., Usui, T., Ohnishi-Kameyama, M., Nagata, T. and Sakata, K. Characterization of beta-primeverosidase, being concerned with alcoholic aroma formation in tea leaves to be processed into black tea, and preliminary observations on its substrate specificity. J. Agric. Food Chem. 46 (1998) 1712–1718.

Literature: PMID:12481100
